BANF1 (Homo sapiens): relations recorded in PhosphoSitePlus

BANF1 has its phosphorylation controlled by VRK1 [PMID 7937898, 9465049, 10908652, 11285238, 11792822, 12493765 and 25 more]; VRK2 [PMID 7937898, 9465049, 10908652, 11285238, 11792822, 12493765 and 25 more]; VRK3 [PMID 16371512, 16495336, 19413330, 20068231, 21406692, 22115753 and 13 more].